MNXR180637: CHLREDRAFT_205499 arylsulfatase-like protein  [SP:A8IB85_CHLRE]

Reaction: sulfate + G13033 = G06780 + H2O
Not balanced or not checked.

The same reaction in each source database:
- ModelSEED rxn34320 (CHLREDRAFT_205499 arylsulfatase-like protein  [SP:A8IB85_CHLRE]; CHLREDRAFT_205499 arylsulfatase-like protein [SP:A8IB85_CHLRE]; R_R07808_c): H2O + G06780 = Sulfate + G13033
